Target: HARBI1
Organism: Homo sapiens
Identifier: Q96MB7
Protein name: Putative nuclease HARBI1

Regulation collected from pathway and interaction resources:
AR (Androgen receptor) regulates transcription of HARBI1 [HTRIdb; PMID 20610535]
FOXP3 (Forkhead box protein P3) regulates transcription of HARBI1 [HTRIdb; PMID 20554955]

Intercellular roles and location: intracellular